Cited2 (MGI:MGI:1306784)
GO-CAM causal activity model. Organism: Mus musculus.

Annotated activities:
- Cited2 has RNA polymerase II-specific DNA-binding transcription factor binding; input Tfap2c [PMID 11694877]
- Cited2 has RNA polymerase II-specific DNA-binding transcription factor binding; input Tfap2b [PMID 11694877]
- Cited2 has RNA polymerase II-specific DNA-binding transcription factor binding; input Tfap2a [PMID 11694877]
- Cited2 has SMAD binding; input Smad3 [PMID 16619037]
- Cited2 has SMAD binding; input Smad2 [PMID 16619037]
- Cited2 has chromatin binding [PMID 16619037]
- Cited2 acts causally upstream of or within cardiac neural crest cell development involved in heart development (occurs in embryo) [PMID 11694877]
- Cited2 acts causally upstream of or within blood vessel development (occurs in arch of aorta) [PMID 15615595]
- Cited2 acts causally upstream of or within transforming growth factor beta receptor signaling pathway [PMID 16619037]
- Cited2 acts causally upstream of or within embryonic camera-type eye morphogenesis [PMID 18653562]
- Cited2 acts causally upstream of or within trophectodermal cell differentiation (occurs in extraembryonic component) [PMID 16579983]
- Cited2 acts causally upstream of or within male gonad development (results in development of testis) [PMID 19457926]
- Cited2 acts causally upstream of or within in utero embryonic development [PMID 16579983]
- Cited2 acts causally upstream of or within peripheral nervous system development (results in development of dorsal root ganglion) [PMID 11694877]
- Cited2 acts causally upstream of or within adrenal gland development (results in development of adrenal gland) [PMID 15615595]
- Cited2 acts causally upstream of or within embryonic process involved in female pregnancy [PMID 16579983]
- Cited2 acts causally upstream of or within neural tube formation (results in formation of anatomical entity embryo) [PMID 11694877]
- Cited2 acts causally upstream of or within endocardial cushion development [PMID 15750185]
- Cited2 acts causally upstream of or within vasculature development (results in development of eye) [PMID 18653562]
- Cited2 acts causally upstream of or within ventricular septum development (results in development of embryo) [PMID 12149478]
- Cited2 acts causally upstream of or within ventricular septum development [PMID 15750185]
- Cited2 acts causally upstream of or within cardiac septum morphogenesis [PMID 11694877]
- Cited2 acts causally upstream of or within adrenal gland development (results in development of embryo) [PMID 11694877]
- Cited2 acts causally upstream of or within cranial nerve morphogenesis [PMID 11694877]
- Cited2 acts causally upstream of or within central nervous system development [PMID 11823447]
- Cited2 acts causally upstream of or within vasculogenesis (occurs in extraembryonic component) [PMID 16579983]
- Cited2 acts causally upstream of or within pulmonary artery morphogenesis [PMID 12149478]
- Cited2 acts causally upstream of or within liver development (results in development of liver) [PMID 17644732]
- Cited2 acts causally upstream of or within thymus development (results in development of embryo) [PMID 20549734]
- Cited2 acts causally upstream of or within decidualization [PMID 16579983]
- Cited2 acts causally upstream of or within erythrocyte development (occurs in liver) [PMID 17644732]
- Cited2 acts causally upstream of or within leukocyte differentiation (occurs in liver) [PMID 17644732]
- Cited2 acts causally upstream of or within regulation of DNA-templated transcription [PMID 11823447]
- Cited2 acts causally upstream of or within lens morphogenesis in camera-type eye [PMID 18653562]
- Cited2 acts causally upstream of or within bone morphogenesis [PMID 20549734]
- Cited2 acts causally upstream of or within hematopoietic progenitor cell differentiation (occurs in liver) [PMID 17644732]
- Cited2 acts causally upstream of or within trophectodermal cell differentiation (occurs in placenta) [PMID 16579983]
- Cited2 acts causally upstream of or within embryonic placenta development (results in development of extraembryonic component) [PMID 16579983]
- Cited2 acts causally upstream of or within skeletal muscle cell differentiation [PMID 22147266]
- Cited2 acts causally upstream of or within granulocyte differentiation (occurs in liver) [PMID 17644732]
- Cited2 acts causally upstream of or within determination of heart left/right asymmetry [PMID 15750185]
- Cited2 acts causally upstream of or within outflow tract morphogenesis [PMID 11694877]
- Cited2 acts causally upstream of or within regulation of transcription by RNA polymerase II [PMID 15475956]
- Cited2 acts causally upstream of or within embryonic placenta development (results in development of placenta) [PMID 16579983]
- Cited2 acts causally upstream of or within vasculogenesis (occurs in placenta) [PMID 16579983]
- Cited2 acts causally upstream of or within heart looping [PMID 15750185]
- Cited2 acts causally upstream of or within neural tube closure [PMID 12149478]
- Cited2 has transcription coactivator activity; occurs in fibroblast [PMID 11694877]
- Cited2 has transcription coactivator activity [PMID 16619037]
- Cited2 has transcription coregulator activity [PMID 11823447]
Other statements:
- Cited2 (located in nucleus) [PMID 18653562]